Estradiol
Labeo rohita, Comparative Toxicogenomics Database, MeSH D004958

Estradiol results in increased expression of mRNA:
- CYP19A1B (PMID 29654925)

Estradiol results in increased expression of protein:
- CYP19A1B (PMID 29654925)

Interactions in context:
- Fulvestrant inhibits the reaction [Estradiol results in increased expression of CYP19A1B mRNA] (PMID 29654925)
- Fulvestrant inhibits the reaction [Estradiol results in increased expression of CYP19A1B protein] (PMID 29654925)

Effects on cell and tissue processes:
- [bisphenol A results in increased positive regulation of estrogen biosynthetic process] which results in increased chemical synthesis of Estradiol, in Brain (PMID 29654925)
- Estradiol results in increased positive regulation of estrogen biosynthetic process, in Brain (PMID 29654925)
- [Estradiol results in increased positive regulation of estrogen biosynthetic process] which results in increased chemical synthesis of Estradiol, in Brain (PMID 29654925)
- [Estradiol results in increased positive regulation of estrogen biosynthetic process] which results in increased metabolism of Testosterone, in Brain (PMID 29654925)
- Fulvestrant inhibits the reaction [[bisphenol A results in increased positive regulation of estrogen biosynthetic process] which results in increased chemical synthesis of Estradiol], in Brain (PMID 29654925)
- Fulvestrant inhibits the reaction [Estradiol results in increased positive regulation of estrogen biosynthetic process], in Brain (PMID 29654925)
- Fulvestrant inhibits the reaction [[Estradiol results in increased positive regulation of estrogen biosynthetic process] which results in increased chemical synthesis of Estradiol], in Brain (PMID 29654925)
- Fulvestrant inhibits the reaction [[Estradiol results in increased positive regulation of estrogen biosynthetic process] which results in increased metabolism of Testosterone], in Brain (PMID 29654925)
